enabled by YMR158C-A Scer
GO-CAM causal activity model. Organism: Saccharomyces cerevisiae S288C.
Gene products: YMR158C-A

Other statements:
- YMR158C-A (located in peroxisome) [PMID 36164978]